Organism: Homo sapiens

Regulation collected from pathway and interaction resources:
PRKACA (cAMP-dependent protein kinase catalytic subunit alpha) activates [this gene product] [BioGRID, DIP, HINT, HPRD, HuRI, IntAct, Kinexus, PhosphoSite, SIGNOR, Wang, iPTMnet, phosphoELM; PMID 21795691, 17148597, 24605759, 25477193, 26496610, 31189917, 32707033, 33961781, 35271311, 27107012, 32296183, 15187164, 33608270]
[this gene product] ([this gene product]) activates [this gene product] [DIP, HPRD, HPRD-phos, PhosphoSite, SIGNOR, iPTMnet; PMID 7829531, 19651622, 19664995, 20166139, 7479855, 15822905]
PJA2 (E3 ubiquitin-protein ligase Praja-2) inhibits [this gene product] [SIGNOR; PMID 21423175]
Signalling regulators without a cited paper, each activates [this gene product]: CCNB1, CD2, CD247, CDK1, NPY4R, PPP2R5D, RAPGEF5 [Wang]
Signalling regulators without a cited paper, each acts on [this gene product]: PDK1, PRKX, PRKY [HPRD, PhosphoSite, phosphoELM]
FOXP3 (Forkhead box protein P3) regulates transcription of [this gene product] [HTRIdb; PMID 20554955]
USF1 (Upstream stimulatory factor 1) induces transcription of [this gene product] [ENCODE-proximal, ExTRI, NTNU.Curated; PMID 12086590]
USF2 (Upstream stimulatory factor 2) induces transcription of [this gene product] [ExTRI, NTNU.Curated; PMID 12086590]
Phosphorylation at Ser114 by [this gene product] [HPRD, KEA, PhosphoSite, SIGNOR, phosphoELM; PMID 19651622, 19664995, 20166139, 7479855, 15822905]; PRKACA [HPRD, KEA, PhosphoSite, SIGNOR, phosphoELM; PMID 15187164]; PRKX [HPRD, PhosphoSite, phosphoELM]; PRKY [HPRD, PhosphoSite, phosphoELM]; PDK1 [HPRD, PhosphoSite, phosphoELM]
Binding partners, no direction known: AKAP10 [HINT, HPRD; PMID 26871637, 9326583]; AKAP11 [HINT, HPRD, Lit-BM-17; PMID 10864471, 33961781, 26186194]; AKAP14 [HINT, HPRD, HuRI, IntAct; PMID 33961781, 12475942, 32296183]; AKAP5 [BioGRID, HINT, HPRD, HuRI, IntAct; PMID 8509414, 11557526, 33961781, 32296183]; AKAP7 [HINT, HuRI, IntAct; PMID 33961781, 32296183]; AKAP7 [HINT, HuRI, IntAct; PMID 33961781, 32296183]; AKAP9 [HPRD, Wang; PMID 11799244]; CDK5RAP2 [HINT, Wang; PMID 26496610, 33961781, 35709258]; MAPRE1 [HINT, Wang; PMID 33961781, 35271311]

Intercellular roles and location: intracellular, plasma membrane, receptor

Target: PRKAR2B
Identifier: P31323
Protein name: cAMP-dependent protein kinase type II-beta regulatory subunit